Organism: Candida albicans SC5314
Source: YEASTRACT+
Targets: 47 genes: 0 with DNA binding evidence, 47 with expression evidence, 0 with both
Sign: positive means that the factor raises the gene's expression

Microarray analysis - wt vs TF mutant (indirect evidence; PMID 22359502). Strain SC5314. Condition: Spider medium. Genes negatively regulated (3):
ALS4, DDR48, ZRT101

Microarray analysis - WT vs TF Deletion (indirect evidence; PMID 22359502). Strain DAY185. Condition: Grown from overnight YPD cultures and inoculated into 50 ml Spider medium at OD 0.2 for 8 hours at 37°C with 220-rpm agitation. Transcription factor gene deletion. Genes negatively regulated (20):
C1_11270W_A, CWP419, C3_01540W_A, C6_04420W_A, CRZ2, FGR41, FGR6-4, HTA2, KRE1, MET10, PGA19, PGA5, PGA56, PGA6, PHR2, PLB4.5, PMT4, RCT1, RLM1, SCW11

Microarray analysis - WT vs TF Deletion (indirect evidence; PMID 22359502). Strain DAY185. Condition: Grown from overnight YPD cultures and inoculated into 50 ml Spider medium at OD 0.2 for 8 hours at 37°C with 220-rpm agitation. Transcription factor gene deletion. Genes positively regulated (19):
C1_11320C_A, CDR1, CHT2, CRH11, CR_08260C_A, CSA2, ERG1, HGT12, HOG1, PGA28, PGA45, PGA49, PHO89, RME1, SGA1, SOD5, SYN8, XYL2, YHB1

Microarray analysis - wt vs TF mutant (indirect evidence; PMID 22359502). Strain SC5314. Condition: Spider medium. Genes positively regulated (5):
C1_12910W_A, C4_01340W_A, PGA16, PGA42, PGA46

Regulon: ZCF31 regulon
Systematic name: C3_04640W_A
Product: Zcf31p
